One subsystem of iAF1260, a genome-scale metabolic model of Escherichia coli str. K-12 substr. MG1655: 39 reactions and 25 genes.

reaction | equation | compartment | EC | gene rule | PMID
1,4-alpha-D-glucan transport via diffusion (extracellular to periplasm) irreversible | 1,4-alpha-D-glucan [extracellular space] => 1,4-alpha-D-glucan [periplasm] | several | 2.4.1.161 | lamB [b4036] | -
N-acetylneuraminate transport via diffusion (extracellular to periplasm) | N-Acetylneuraminate [extracellular space] <=> N-Acetylneuraminate [periplasm] | several | - | nanC [b4311] or ompC [b2215] or ompF [b0929] | -
Adenosine transport via diffusion (extracellular to periplasm) | Adenosine [extracellular space] <=> Adenosine [periplasm] | several | - | tsx [b0411] | -
Adenosylcobalimin transport via ton system (extermal) | Adenosylcobalamin [extracellular space] + H+ [periplasm] => Adenosylcobalamin [periplasm] + H+ [cytosol] | several | - | btuB [b3966] and (exbD [b3005] and tonB [b1252] and exbB [b3006]) | -
Aerobactin secretion (to extracellular) | Aerobactin minus Fe3 [periplasm] + H+ [periplasm] => Aerobactin minus Fe3 [extracellular space] + H+ [cytosol] | several | - | - | -
Aerobactin transport via ton system (extracellular) | Aerobactin [extracellular space] + H+ [periplasm] => Aerobactin [periplasm] + H+ [cytosol] | several | - | - | -
Cobinamide transport via ton system (extermal) | Cobinamide [extracellular space] + H+ [periplasm] => Cobinamide [periplasm] + H+ [cytosol] | several | - | btuB [b3966] and (exbB [b3006] and exbD [b3005] and tonB [b1252]) | -
Cob(1)alamin transport via ton system (extermal) | Cob(I)alamin [extracellular space] + H+ [periplasm] => Cob(I)alamin [periplasm] + H+ [cytosol] | several | - | (exbB [b3006] and exbD [b3005] and tonB [b1252]) and btuB [b3966] | -
Copper transport out via proton antiport | Cu+ [cytosol] + H+ [extracellular space] => Cu+ [extracellular space] + H+ [cytosol] | several | - | cusB [b0574] and cusF [b0573] and cusC [b0572] and cusA [b0575] | -
Coprogen transport via ton system (extracellular) | Coprogen [extracellular space] + H+ [periplasm] => Coprogen [periplasm] + H+ [cytosol] | several | - | fhuE [b1102] and (tonB [b1252] and exbD [b3005] and exbB [b3006]) | -
Deoxyadenosine transport via diffusion (extracellular to periplasm) | Deoxyadenosine [extracellular space] <=> Deoxyadenosine [periplasm] | several | - | tsx [b0411] | -
Deoxycytidine transport via diffusion (extracellular to periplasm) | Deoxycytidine [extracellular space] <=> Deoxycytidine [periplasm] | several | - | tsx [b0411] | -
Fatty acid (dodecanoate) transport via facilitated irreversible diffusion (extracellular to periplasm) | Dodecanoate (n-C12:0) [extracellular space] => Dodecanoate (n-C12:0) [periplasm] | several | - | fadL [b2344] | -
Deoxyuridine transport via diffusion (extracellular to periplasm) | Deoxyuridine [extracellular space] <=> Deoxyuridine [periplasm] | several | - | tsx [b0411] | -
Ferric-dicitrate transport via ton system (extracellular) | Fe(III)dicitrate [extracellular space] + H+ [periplasm] => Fe(III)dicitrate [periplasm] + H+ [cytosol] | several | - | (exbB [b3006] and exbD [b3005] and tonB [b1252]) and fecA [b4291] | -
Ferric 2,3-dihydroxybenzoylserine transport via ton system (extracellular) | Ferric 2,3-dihydroxybenzoylserine [extracellular space] + H+ [periplasm] => Ferric 2,3-dihydroxybenzoylserine [periplasm] + H+ [cytosol] | several | - | ((exbB [b3006] and exbD [b3005] and tonB [b1252]) and fiu [b0805]) or ((exbB [b3006] and exbD [b3005] and tonB [b1252]) and cirA [b2155]) | -
Fe(III)hydroxamine transport via ton system (extracellular) | Fe(III)hydroxamate [extracellular space] + H+ [periplasm] => Fe(III)hydroxamate [periplasm] + H+ [cytosol] | several | - | (exbB [b3006] and tonB [b1252] and exbD [b3005]) and fhuA [b0150] | -
Ferrichrome transport via ton system (extracellular) | Ferrichrome [extracellular space] + H+ [periplasm] => Ferrichrome [periplasm] + H+ [cytosol] | several | - | (exbB [b3006] and exbD [b3005] and tonB [b1252]) and fhuA [b0150] | -
Fe-enterobactin transport via ton system (extracellular) | Fe-enterobactin [extracellular space] + H+ [periplasm] => Fe-enterobactin [periplasm] + H+ [cytosol] | several | - | fepA [b0584] and (exbD [b3005] and tonB [b1252] and exbB [b3006]) | -
Ferroxamine transport via ton system (extracellular) | Generic ferrioxamine-Fe-III [extracellular space] + H+ [periplasm] => Generic ferrioxamine-Fe-III [periplasm] + H+ [cytosol] | several | - | (exbB [b3006] and exbD [b3005] and tonB [b1252]) and fhuA [b0150] | -
Glucose transport via diffusion (extracellular to periplasm) | D-Glucose [extracellular space] => D-Glucose [periplasm] | several | - | lamB [b4036] | -
Guanine transport via diffusion (extracellular to periplasm) | Guanine [extracellular space] <=> Guanine [periplasm] | several | - | tsx [b0411] | -
Hexadecanoate transport via facilitated irreversible diffusion (extracellular to periplasm) | Hexadecanoate (n-C16:0) [extracellular space] => Hexadecanoate (n-C16:0) [periplasm] | several | - | fadL [b2344] | -
Hexadecenoate transport via facilitated irreversible diffusion (extracellular to periplasm) | Hexadecenoate (n-C16:1) [extracellular space] => Hexadecenoate (n-C16:1) [periplasm] | several | - | fadL [b2344] | -
H2O transport via diffusion (extracellular to periplasm) | H2O [extracellular space] <=> H2O [periplasm] | several | - | ompG [b1319] or ompA [b0957] or ompF [b0929] or spontaneous or ompC [b2215] or ompL [b3875] or ompN [b1377] or phoE [b0241] | -
Inosine transport via diffusion (extracellular to periplasm) | Inosine [extracellular space] <=> Inosine [periplasm] | several | - | tsx [b0411] | -
KDO(2)-lipid IV A transport via vector (periplasm to extracellular) | KDO(2)-lipid IV(A) [periplasm] => KDO(2)-lipid IV(A) [extracellular space] | several | - | - | -
Maltohexaose transport via diffusion (extracellular to periplasm) irreversible | Maltohexaose [extracellular space] => Maltohexaose [periplasm] | several | - | lamB [b4036] | -
MaltopentaoseMaltotriose transport via diffusion (extracellular to periplasm) irreversible | Maltopentaose [extracellular space] => Maltopentaose [periplasm] | several | - | lamB [b4036] | -
Maltotriose transport via diffusion (extracellular to periplasm) irreversible | Maltotriose [extracellular space] => Maltotriose [periplasm] | several | - | lamB [b4036] | -
MaltotetraoseMaltotriose transport via diffusion (extracellular to periplasm) irreversible | Maltotetraose [extracellular space] => Maltotetraose [periplasm] | several | - | lamB [b4036] | -
MaltoseMaltotriose transport via diffusion (extracellular to periplasm) irreversible | Maltose [extracellular space] => Maltose [periplasm] | several | - | lamB [b4036] | -
Myo-inositol phosphate transport via diffusion (extracellular to periplasm) | Myo-Inositol hexakisphosphate [extracellular space] => Myo-Inositol hexakisphosphate [periplasm] | several | - | - | -
Octadecanoate transport via facilitated irreversible diffusion (extracellular to periplasm) | Octadecanoate (n-C18:0) [extracellular space] => Octadecanoate (n-C18:0) [periplasm] | several | - | fadL [b2344] | -
Octadecenoate (n-C18:1) transport via facilitated irreversible diffusion (extracellular to periplasm) | Octadecenoate (n-C18:1) [extracellular space] => Octadecenoate (n-C18:1) [periplasm] | several | - | fadL [b2344] | -
Protoheme transport irreversible out via diffusion (periplasm to extracellular) | Protoheme [periplasm] => Protoheme [extracellular space] | several | - | - | -
Tetradecanoate transport via facilitated irreversible diffusion (extracellular to periplasm) | Tetradecanoate (n-C14:0) [extracellular space] => Tetradecanoate (n-C14:0) [periplasm] | several | - | fadL [b2344] | -
Tetradecenoate transport via facilitated irreversible diffusion (extracellular to periplasm) | Tetradecenoate (n-C14:1) [extracellular space] => Tetradecenoate (n-C14:1) [periplasm] | several | - | fadL [b2344] | -
Uridine transport via diffusion (extracellular to periplasm) | Uridine [extracellular space] <=> Uridine [periplasm] | several | - | tsx [b0411] | -

Subsystem: Transport, Outer Membrane